Organism: Homo sapiens
Cofactors: Biotin
EC: 6.4.1.4

Reactions catalysed:
3-Methylcrotonyl-CoA + Adenosine triphosphate + Hydrogen carbonate => 3-Methylglutaconyl-CoA + Adenosine diphosphate

Enzyme or complex: Methylcrotonoyl-CoA carboxylase subunit alpha, mitochondrial (MCCC1, UniProt Q96RQ3)